MNXR109443: 6-deoxyerythronolide-B,reduced ferredoxin:oxygen oxidoreductase

Reaction: 2 a reduced ferredoxin [iron-sulfur] cluster + 2 H(+) + 6-deoxyerythronolide B + O2 = 2 an oxidized ferredoxin [iron-sulfur] cluster + erythronolide B + H2O
Mass and charge balanced.
Compounds:
- a reduced ferredoxin [iron-sulfur] cluster (MNXM169; metacycM:Reduced-ferredoxins), Fe2S2*8, charge 1, SMILES [*][*][Fe+2]1([*][*])[S-2][Fe+3]([*][*])([*][*])[S-2]1
- H(+) (MNXM1; mnx:PROTON), H, charge 1, SMILES [H+]
- 6-deoxyerythronolide B (MNXM2496; chebi:16089), C21H38O6, charge 0, SMILES CC[C@H]1OC(=O)[C@H](C)[C@@H](O)[C@H](C)[C@@H](O)[C@@H](C)C[C@@H](C)C(=O)[C@H](C)[C@@H](O)[C@H]1C
- O2 (MNXM735438; chebi:15379), O2, charge 0, SMILES O=O
- an oxidized ferredoxin [iron-sulfur] cluster (MNXM178; metacycM:Oxidized-ferredoxins), Fe2S2*8, charge 2, SMILES [*][*][Fe+3]1([*][*])[S-2][Fe+3]([*][*])([*][*])[S-2]1
- erythronolide B (MNXM738371; chebi:27977), C21H38O7, charge 0, SMILES CC[C@H]1OC(=O)[C@H](C)[C@@H](O)[C@H](C)[C@@H](O)[C@](C)(O)C[C@@H](C)C(=O)[C@H](C)[C@@H](O)[C@H]1C
- H2O (WATER; mnx:WATER), H2O, charge 0, SMILES [H]O[H]
EC numbers: 1.14.15.35 (6-deoxyerythronolide B hydroxylase)

The same reaction in each source database:
- KEGG R05270 (6-deoxyerythronolide-B,reduced ferredoxin:oxygen oxidoreductase): 6-Deoxyerythronolide B + 2 Reduced ferredoxin + 2 H+ + Oxygen <=> Erythronolide B + 2 Oxidized ferredoxin + H2O
- MetaCyc RXN-12918: 6-deoxyerythronolide B + dioxygen + 2 a reduced ferredoxin [iron-sulfur] cluster + 2 H+ => erythronolide B + H2O + 2 an oxidized ferredoxin [iron-sulfur] cluster
